Reaction: N,6-O-disulfo-D-glucosamine 6-sulfohydrolase
KEGG reaction R03216

## Equation
N,6-O-Disulfo-D-glucosamine + H2O <=> N-Sulfo-D-glucosamine + Sulfate

## Compounds
H2O (C00001, H2O)
Sulfate (C00059, H2SO4)
N-Sulfo-D-glucosamine (C01075, C6H13NO8S)
N,6-O-Disulfo-D-glucosamine (C03789, C6H13NO11S2)

## Substrate-product pairs
N-Sulfo-D-glucosamine / N,6-O-Disulfo-D-glucosamine (RC00134)

## Enzymes
disulfoglucosamine-6-sulfatase (EC 3.1.6.11)

## Cross-references
RHEA: 15520
